Type: protein
Organism: Homo sapiens

Targets:
[this protein] up-regulates B_cell_maturation (phenotype) (indirect). PMID 25673924
[this protein] up-regulates the activity of MAPK1 (indirect). PMID 10706702
[this protein] up-regulates the activity of LYN by binding. PMID 25673924
[this protein] up-regulates the activity of PI3K (complex) by binding. PMID 25673924, PMID 10201980
[this protein] up-regulates the activity of PIK3R1 by binding. PMID 10201980, PMID 25673924
[this protein] up-regulates the activity of VAV1 by binding. PMID 25673924

Regulator: CD19
Identifier: P15391
Protein name: B-lymphocyte antigen CD19